Aminopeptidase A
Class: enzyme
Family: M18: Aminopeptidase I
Genes: human DNPEP; mouse Dnpep; rat Dnpep

Ligands:
1. compound 9 [PMID: 1738140] (inhibitor, inhibition, selective; pKi 6.3; human; PMID 1738140)